Pathway figure: Detail of pathways
Paper: Modular characteristics and mechanism of action of herbs for type 2 diabetes treatment in Chinese medicine. Chan Yang, et al. Heliyon. 2023 Sep;9(9):e20106. PMC10559873, F6
Automatic matches of the figure's words to Homo sapiens gene names (unchecked): PAH, SELE, JAK2, CD4, FADD, TH, TNF, MT-CO2, S100A9, LCN2, KL, FRK

Caption: The detail of pathways. (A) The detail of AGE-RAGE signaling pathway in diabetic complications. (B) The detail of IL-17 signaling pathway.
